Automatic matches of the figure's words to Homo sapiens gene names (unchecked): CDK11B, E2F2, CDKL1, E2F7, TGFB2, E2F3, WNT11, CDKL2, CDK1, SMAD5, CDK13, MAPK3, MAPK8, CDK10, MAPK9, MAPK10, E2F4, MAPK11, NOTCH2, NOTCH3, NOTCH4, TGFB1, CDK7, CDK8, CDK9, MAPK14, GATA2, GATA3, GATA4, WNT16, WNT4, E2F5, CDK3, CDK4, CDK5, CDK11A, GATA5, SMAD1, SMAD2, SMAD3, SMAD4, WNT10B, WNT2B, MAPK13, MAPK12, WNT1, E2F6, E2F8, E2F1, TGFB3, MAPK1, WNT7B, WNT8A, WNT8B, CDKL4, CDKL3, CDK16, CDK17, NOTCH1, CDK6, CDK2, WNT3A, SMAD9, WNT6, WNT7A, CDK19, CDK20, CDK18, CDK12, CDK15, CDKL5, WNT5A, WNT9A, WNT9B, WNT2, WNT3, SMAD7, SMAD6, GATA1, WNT10A, WNT5B, CDK14, GATA6

Caption: The cell cycle controls developmental decisions. The intersection between cell cycle control and cell fate determination mechanisms involves developmental signals and cyclin-dependent protein kinases (CDKs) targeting transcription factors that control developmental genes. CDKs also work in parallel with this pathway by modulating the epigenetic landscape and chromosome architecture around developmental genes. The activation of certain target genes determines important cell fate decisions and subsequent lineage commitment. bHLH, basic helix-loop-helix proteins.
Paper: Cycling through developmental decisions: how cell cycle dynamics control pluripotency, differentiation and reprogramming. Abdenour Soufi, et al. Development. 2016 Dec 1;143(23):4301-4311. PMC5201050, Fig. 1
Pathway figure: Cell cycle controls developmental decisions
